Causal activity model. Organism: Saccharomyces cerevisiae S288C.

1. activity of CRM1 [direct assay: PMID 36099418]
   is causally upstream of or within tRNA export from nucleus [direct assay: PMID 36099418]

Gene products: CRM1

Model: enabled by CRM1 Scer